Parathyroid Hormone
Homo sapiens, Comparative Toxicogenomics Database, MeSH D010281

Effects on cell and tissue processes:
- Parathyroid Hormone results in increased cAMP biosynthetic process, in Osteoblasts, Cells, Cultured (PMID 29649498)
